MNXR173874: eugenol:NADP+ oxidoreductase (coniferyl ester reducing)

Reaction: a coniferyl ester + NADPH = eugenol + NADP(+) + Carboxylic acid
Not balanced or not checked.
Compounds:
- a coniferyl ester (MNXM16832; chebi:64292), C11H11O4*, charge 0, SMILES [*]C(=O)OC/C=C/C1=CC=C(O)C(OC)=C1
- NADPH (MNXM738702; chebi:57783), C21H26N7O17P3, charge -4, SMILES NC(=O)C1=CN([C@@H]2O[C@H](COP(=O)([O-])OP(=O)([O-])OC[C@H]3O[C@@H](N4C=NC5=C4N=CN=C5N)[C@H](OP(=O)([O-])[O-])[C@@H]3O)[C@@H](O)[C@H]2O)C=CC1
- eugenol (MNXM3594; chebi:4917), C10H12O2, charge 0, SMILES C=CCC1=CC(OC)=C(O)C=C1
- NADP(+) (MNXM5; chebi:58349), C21H25N7O17P3, charge -3, SMILES NC(=O)C1=CC=C[N+]([C@@H]2O[C@H](COP(=O)([O-])OP(=O)([O-])OC[C@H]3O[C@@H](N4C=NC5=C4N=CN=C5N)[C@H](OP(=O)([O-])[O-])[C@@H]3O)[C@@H](O)[C@H]2O)=C1
- Carboxylic acid (MNXM739620; seedM:cpd00049), CHO2*, charge 0, SMILES [*]C(=O)O[H]
EC numbers: 1.1.1.318 (eugenol synthase)

The same reaction in each source database:
- ModelSEED rxn16770 (eugenol:NADP+ oxidoreductase (coniferyl ester reducing); R09930): NADP + Carboxylic acid + Eugenol = NADPH + Coniferyl ester
